salicylate degradation IV

Source: MetaCyc pathway diagram

Identifier: PWY-6640

Processes:
1. ATP + H+ + salicylate => (salicyl)adenylate + diphosphate
   catalysed by: SdgA; YbtE
2. (salicyl)adenylate + coenzyme A => salicyloyl-CoA + H+ + AMP
   catalysed by: SdgB; SdgA
3. salicyloyl-CoA + O2 + NADH + H+ => NAD+ + H2O + gentisyl-CoA
   catalysed by: SdgC
4. gentisyl-CoA + H2O => H+ + gentisate + coenzyme A
5. O2 + gentisate => 3-maleylpyruvate + H+
   catalysed by: SdgD; XlnE (needs or is activated by Fe2+) (inhibited by Cu2+); gentisate 1,2-dioxygenase; HbzE; NagI
